Pathway: tRNA-queuosine biosynthesis
Organism: Thermoanaerobacter pseudethanolicus (strain ATCC 33223 / 39E) (Clostridium thermohydrosulfuricum)

Class: tRNA modification

Member: S-adenosylmethionine:tRNA ribosyltransferase-isomerase, gene queA (Teth39_1016), UniProt B0K958, EC 2.4.99.17
  7-aminomethyl-7-carbaguanosine(34) in tRNA + S-adenosyl-L-methionine = epoxyqueuosine(34) in tRNA + adenine + L-methionine + 2 H(+) [RHEA:32155]
  Location: Cytoplasm
  Function: Transfers and isomerizes the ribose moiety from AdoMet to the 7-aminomethyl group of 7-deazaguanine (preQ1-tRNA) to give epoxyqueuosine (oQ-tRNA).
  Evidence for the pathway: by sequence model
Member: NADPH-dependent 7-cyano-7-deazaguanine reductase, gene queF (Teth39_1438), UniProt B0KAC5, EC 1.7.1.13
  7-aminomethyl-7-carbaguanine + 2 NADP(+) = 7-cyano-7-carbaguanine + 2 NADPH + 3 H(+) [RHEA:13409]
  Location: Cytoplasm
  Function: Catalyzes the NADPH-dependent reduction of 7-cyano-7-deazaguanine (preQ0) to 7-aminomethyl-7-deazaguanine (preQ1).
  Evidence for the pathway: by sequence model
Member: Queuine tRNA-ribosyltransferase, gene tgt (Teth39_1017), UniProt B0K959, EC 2.4.2.29
  7-aminomethyl-7-carbaguanine + guanosine(34) in tRNA = 7-aminomethyl-7-carbaguanosine(34) in tRNA + guanine [RHEA:24104]
  Cofactors: Zn(2+)
  Function: Catalyzes the base-exchange of a guanine (G) residue with the queuine precursor 7-aminomethyl-7-deazaguanine (PreQ1) at position 34 (anticodon wobble position) in tRNAs with GU(N) anticodons (tRNA-Asp, -Asn, -His and -Tyr). Catalysis occurs through a double-displacement mechanism. The nucleophile active site attacks the C1' of nucleotide 34 to detach the guanine base from the RNA, forming a covalent enzyme-RNA intermediate. The proton acceptor active site deprotonates the incoming PreQ1, allowing a nucleophilic attack on the C1' of the ribose to form the product. After dissociation, two additional enzymatic reactions on the tRNA convert PreQ1 to queuine (Q), resulting in the hypermodified nucleoside queuosine (7-(((4,5-cis-dihydroxy-2-cyclopenten-1-yl)amino)methyl)-7-deazaguanosine).
  Evidence for the pathway: by sequence model
